S1a-S3a:*-S3a:S3a-S3a
KEGG reaction class RC03564 (atom-type changes at the reaction centre, the different atoms and the matched atoms)

## Substrate-product pairs
* [SoxY protein]-S-sulfanyl-L-cysteine / [SoxY protein]-S-(2-sulfodisulfanyl)-L-cysteine

## Reactions
* [SoxY protein]-S-sulfanyl-L-cysteine + Thiosulfate + 2 Ferricytochrome c <=> [SoxY protein]-S-(2-sulfodisulfanyl)-L-cysteine + 2 Ferrocytochrome c + 2 H+ (R12164)
